ILF2: pathway-derived functional interactions
Reactome functional interaction network. Organism: Homo sapiens.

ILF2 is acted on by [catalysis] EIF2AK2.
ILF2 is acted on by [expression control] EP300, FOS, IRF3, TBP.
ILF2 is functionally linked, without direction, to [same complex] ILF3.